Class: enzyme

Ligands:
- Approved drug: belumosudil (inhibitor, inhibition, selective; pIC50 4.6; human; PMID 18832915)
- Approved drug: fasudil (inhibitor, inhibition; pIC50 5.5-5.6; human; PMID 21145740, 19597037)
- Approved drug: fasudil (inhibitor, inhibition; pKi 7.0; human; PMID 21145740)
- Approved drug: netarsudil (inhibitor, inhibition; pIC50 7.5; human; PMID 31330446)
- Approved drug: ripasudil (inhibitor, inhibition; pIC50 7.3; human; PMID 24502505)
- GSK180736A (inhibitor, inhibition; pIC50 7.8; human; PMID 17201405)
- GSK269962A (inhibitor, inhibition, selective; pIC50 8.8; human; PMID 17018693)
- GSK429286A (inhibitor, inhibition, selective; pIC50 7.8; human; PMID 17201405)
- HSD1590 (inhibitor, inhibition; pKd 8.8; human; PMID 31330446)
- HSD1590 (inhibitor, inhibition; pIC50 8.9; human; PMID 31330446)
- RKI-1447 (inhibitor, inhibition; pIC50 9.0; human; PMID 23275831)
- ROCK inhibitor 3 (inhibitor, inhibition; pIC50 8.0; human; PMID 30753868)
- SAR407899 (inhibitor, inhibition; pIC50 6.6; human; PMID 19597037)
- compound 22 [PMID: 20462760] (inhibitor, inhibition; pIC50 7.4; human; PMID 20462760)
- compound 33 [PMID: 19364658] (inhibitor, inhibition; pIC50 7.2; human; PMID 19364658)
- compound 35 [PMID: 20684608] (inhibitor, inhibition; pIC50 8.0; human; PMID 20684608)
- compound 8 [PMID: 25898023] (inhibitor, inhibition, selective; pIC50 9.0; human; PMID 25898023)
- compound E22 [PMID: 31298542] (inhibitor, inhibition; pIC50 7.2; human; PMID 31298542)
- cortistatin A (inhibitor, inhibition; pKd 6.6; human; PMID 19844931)
- fimosudil (inhibitor, inhibition; pIC50 5.2; human; PMID 41794026)
- ninvosudil (inhibitor, inhibition; pKi 6.8; human; PMID 9353125)
- ninvosudil (inhibitor, inhibition; pIC50 5.9-7.3; human; PMID 20462760, 19597037)
- verosudil (inhibitor, inhibition; human; PMID 21794845)

Target: Rho associated coiled-coil containing protein kinase 1
Family: Rho kinase
Genes: human ROCK1; mouse Rock1; rat Rock1